Kinetic measurements of one enzymatic reaction
Escherichia coli: methylenetetrahydrofolate reductase [NAD(P)H] (EC 1.5.1.20), metF (P0AEZ1). Source: Methylenetetrahydrofolate reductase from Escherichia coli: elucidation of the kinetic mechanism by steady-state and rapid-reaction studies (PMID 11371181).
  - forward direction
  - reverse direction
Escherichia coli: methylenetetrahydrofolate reductase [NAD(P)H] (EC 1.5.1.20), metF (P0AEZ1). Source: Folate activation and catalysis in methylenetetrahydrofolate reductase from Escherichia coli: roles for aspartate 120 and glutamate 28 (PMID 11371182).
  - forward direction; cofactor FAD
  - reverse direction; cofactor FAD

Reaction: 5,10-Methylenetetrahydrofolate + reduced MTHFR <-> 5-Methyltetrahydrofolate + oxidized MTHFR (SABIO-RK)